SUGP1
Organism: Homo sapiens

Complexes listed under this subunit:
SUGP1 x2 [PDB; PDB:8gxm, PDB:8gxl]